Reaction: NADH + H+ + O2 + 1,2,4-Trichlorobenzene <-> NAD+ + 3,4,6-Trichloro-cis-1,2-dihydroxycyclohexa-3,5-diene (SABIO-RK)